Pathway figure: Redox Control in Acute Lymphoblastic Leukemia: From Physiology to Pathology and Therapeutic Opportunities
Paper: Redox Control in Acute Lymphoblastic Leukemia: From Physiology to Pathology and Therapeutic Opportunities. Yongfeng Chen, et al. Cells. 2021 May;10(5):1218. PMC8155968, F1
Possible Homo sapiens genes, matched automatically to the figure's text: ATM, ATR, BCL2, BAX, MTOR

Caption: The main redox signaling pathways in normal HSCs. The biological functions of normal HSCs are closely regulated by ROS. ROS can activate the PI3K, MEK, and JAK signaling pathways to promote cell proliferation and differentiation. Excessively high ROS levels activate the p38 or p53 signaling pathway, leading to cell senescence and apoptosis. Additionally, ROS upregulate the expression of Nrf2 and HO-1, which block excessive ROS production through feedback inhibition, thus maintaining intracellular ROS at a normal level to maintain the quiescent state and normal function of the cells. This figure was drawn based on existing research data; its accuracy and more precise signaling mechanisms must be confirmed and supplemented by extensive, in-depth studies.
